Organism: Arabidopsis thaliana
Source: AraCyc PMN 17

Reaction steps:
1. S-adenosyl-L-methionine + 5-amino-1-(5-phospho-β-D-ribosyl)imidazole => 4-amino-2-methyl-5-(phosphooxymethyl)pyrimidine + 5'-deoxyadenosine + L-methionine + formate + carbon monoxide + 3 H+ (EC 4.1.99.17)
   enzyme: 4-amino-2-methyl-5-hydroxymethylpyrimidine phosphate synthase, encoded by ThiC (AT2G29630); located in chloroplast, chloroplast stroma. Note: HMP-P synthase catalyzes the first step in one branch of the thiamine (vitamin B1) biosynthesis pathway in Arabidopsis. Plants lacking this enzyme die prematurely without exogenous thiamine supplementation [PMID 18332905, 18048325]. ThiC, the homolog from E.coli has been shown to perform this "remarkable rearrangement reaction" in vitro [PMID 15326535]. Under these conditions, ThiC can catalyze the conversion of 5-amino-1-(5-phospho-β-D-ribosyl)imidazole (AIR) to 4-amino-2-methyl-5-pyrimidinemethanol (HMP), but it is believed to produce 4-amino-2-methyl-5-(phosphooxymethyl)pyrimidine during thiamine biosynthesis in E.coli [PMID 15326535]. Full enzyme activity requires NADH, NADPH, and S-adenosyl-L-methionine (SAM). Despite the requirement for SAM, all of the carbon and nitrogen atoms in HMP appear to arise from AIR based on isotopic labeling studies, and SAM does not serve as a methyl donor or as as 5' deoxyadenosyl radical source [PMID 15326535]. The ability of HMP-P synthase from Arabidopsis to complement a thiC E.coli mutant suggests that it has the same biochemical function [PMID 18332905], but its activity and co-factor requirements have not been experimentally tested. HMP-P synthase is an Fe-S cluster protein that localizes to the stroma of the chloroplast [PMID 18048325]. There is evidence that the transcript level for this enzyme is reduced in the presence of thiamine pyrophosphate (TPP) through the operation of a riboswitch present in the 3' UTR of the ThiC mRNA. Binding of TPP appears to alter the RNA folding pattern, change the 3' processing pattern, and reduce ThiC transcript stability [PMID 17993623]. This ThiC 3' UTR regulatory region seems to be conserved across a number of plant species [PMID 17993623].
2. 4-amino-2-methyl-5-(phosphooxymethyl)pyrimidine + ATP => 4-amino-2-methyl-5-(diphosphooxymethyl)pyrimidine + ADP (EC 2.7.4.7)
   enzyme: 4-amino-2-methyl-5-hydroxymethylpyrimidine phosphate kinase, encoded by TH1 (AT1G22940); located in chloroplast; evidence: PMID 17174261, 15326535, 9700068, 10382260, 16826377, 16666289, 17696876. Note: The TH1 gene encodes a multifunctional, chloroplast-localized protein capable of catalyzing several sequential steps in thiamine (vitamin B1) biosynthesis [PMID 17174261]. First, it leads to the production of 4-amino-2-methyl-5-(diphosphooxymethyl)pyrimidine (HMP-PP) the pyrimidine heterocyclic subunit of thiamine. Then it catalyzes the condensation of HMP-PP and 4-methyl-5-(2-phosphooxyethyl)thiazole (HET-P) to form thiamine phosphate (TMP) [PMID 17174261, 16666289]. TH1 can also phosphorylate 4-amino-2-methyl-5-pyrimidinemethanol (HMP), to generate HMP-P [PMID 17174261], but the biological relevance of this reaction remains unknown because the THIC enzyme can produce HMP-P directly from the 5-amino-1-(5-phospho-β-D-ribosyl)imidazole (AIR) precursor [PMID 15326535]. th1 mutants are thiamine auxotrophs that remain incapable of producing TMP even when supplied with exogenous HMP-PP or HET-P [PMID 16666289, 17174261]. Because vitamin B1 is a required cofactor for many enzymes involved in primary metabolism, TH1, a single copy enzyme, is essential for viability. TH1 in Arabidopsis and other plants [PMID 9700068] differs from related biosynthetic enzymes in E.coli and yeast. Three different proteins provide the comparable kinase (PdxK, ThiD) and pyrophosphorylase (ThiE) activities in E.coli (rev. in [PMID 10382260]). Meanwhile, S. cerevisiae has a bifunctional enzyme, but, instead of combining an N-terminal HMP-P kinase and with a C-terminal TMPPase activity like TH1 [PMID 9700068], the yeast enzyme (Thi6) brings together an N-terminal TMPPase activity with a C-terminal HET kinase activity (rev in [PMID 16826377]). TMPPase activity was first associated with a ~100 kD peak isolated purified from Arabidopsis extracts using gel filtration [PMID 16666289], but the predicted molecular weight of the TH1 monomer is ~56 kD. Studies on the Zea mays homolog thi3 suggest that it may exist as a dimer [PMID 17696876]. Further experiments will be needed to determine whether TH1 is enzymatically active as a monomer or part of a complex.
3. glycine + a [protein]-L-cysteine + NAD+ => ADP-5-ethyl-4-methylthiazole-2-carboxylate + nicotinamide + a [protein]-2-aminoprop-2-enoate + 3 H2O + 2 H+ (EC 2.4.2.60)
   enzyme: cysteine-dependent adenosine diphosphate thiazole synthase, encoded by AT4G30720
4. ADP-5-ethyl-4-methylthiazole-2-carboxylate + H2O => AMP + 4-methyl-5-(2-phosphooxyethyl)thiazole + CO2 + H+
   no enzyme is linked to this step in the database
5. 4-methyl-5-(2-phosphooxyethyl)thiazole + 4-amino-2-methyl-5-(diphosphooxymethyl)pyrimidine + H+ => thiamine phosphate + pyrophosphate (EC 2.5.1.3)
   enzyme: thiamin monophosphate pyrophosphorylase, encoded by TH1 (AT1G22940); located in chloroplast; evidence: PMID 17174261, 15326535, 9700068, 10382260, 16826377, 16666289, 17696876. Note: The TH1 gene encodes a multifunctional, chloroplast-localized protein capable of catalyzing several sequential steps in thiamine (vitamin B1) biosynthesis [PMID 17174261]. First, it leads to the production of 4-amino-2-methyl-5-(diphosphooxymethyl)pyrimidine (HMP-PP) the pyrimidine heterocyclic subunit of thiamine. Then it catalyzes the condensation of HMP-PP and 4-methyl-5-(2-phosphooxyethyl)thiazole (HET-P) to form thiamine phosphate (TMP) [PMID 17174261, 16666289]. TH1 can also phosphorylate 4-amino-2-methyl-5-pyrimidinemethanol (HMP), to generate HMP-P [PMID 17174261], but the biological relevance of this reaction remains unknown because the THIC enzyme can produce HMP-P directly from the 5-amino-1-(5-phospho-β-D-ribosyl)imidazole (AIR) precursor [PMID 15326535]. th1 mutants are thiamine auxotrophs that remain incapable of producing TMP even when supplied with exogenous HMP-PP or HET-P [PMID 16666289, 17174261]. Because vitamin B1 is a required cofactor for many enzymes involved in primary metabolism, TH1, a single copy enzyme, is essential for viability. TH1 in Arabidopsis and other plants [PMID 9700068] differs from related biosynthetic enzymes in E.coli and yeast. Three different proteins provide the comparable kinase (PdxK, ThiD) and pyrophosphorylase (ThiE) activities in E.coli (rev. in [PMID 10382260]). Meanwhile, S. cerevisiae has a bifunctional enzyme, but, instead of combining an N-terminal HMP-P kinase and with a C-terminal TMPPase activity like TH1 [PMID 9700068], the yeast enzyme (Thi6) brings together an N-terminal TMPPase activity with a C-terminal HET kinase activity (rev in [PMID 16826377]). TMPPase activity was first associated with a ~100 kD peak isolated purified from Arabidopsis extracts using gel filtration [PMID 16666289], but the predicted molecular weight of the TH1 monomer is ~56 kD. Studies on the Zea mays homolog thi3 suggest that it may exist as a dimer [PMID 17696876]. Further experiments will be needed to determine whether TH1 is enzymatically active as a monomer or part of a complex.
   enzyme: thiamine phosphate synthase, encoded by AT1G21065
6. thiamine phosphate + H2O => thiamine + phosphate (EC 3.1.3.100)
   enzyme: thiamine phosphate phosphatase, encoded by AT1G67440
   enzyme: thiamine monophosphate phosphatase, encoded by AT4G29530. Note: TMP phosphatase activity has been detected in partially purified Arabidopsis extracts. Gel filtration fractionation indicates that the protein associated with this activity has a low molecular weight (~10 kD) [PMID 16666289].
7. thiamine + ATP => H+ + thiamine pyrophosphate + AMP (EC 2.7.6.2)
   enzyme: thiamin pyrophosphokinase, encoded by TPK1 (AT1G02880); located in cytosol. Note: TPK1 is a cytosolic protein capable converting thiamine to TPP, the active form of vitamin B1 [PMID 17611796]. A close homolog, TPK2 (see thiamine pyrophosphokinase 2), performs a redundant function in Arabidopsis. Knocking out either one of these enzymes individually does not affect plant growth and development. But, plants that lack both TPK1 and TPK2 are thiamin auxotrophs that have a seedling lethal phenotype on unsupplemented media [PMID 17611796]. TPK1 and TPK2 are both active in the pH range of 6-8, with optimal activity at pH 7. TPK1 (45 ° C) has a higher optimal temperature than TPK2 (37 ° C), and TPK1 can also withstand higher temperatures than TPK2, which completely loses activity by 50 ° C. TPK1 (Km = 0.96 μm) has a slightly higher affinity for free thiamine than TPK2 (Km = 1.28 μm), but a slightly lower Vmax (8.4 vs. 9.6 pmol/sec). Neither enzyme has thiamine kinase activity, since they do not form thiamine phosphate in the presence of thiamine. They also do not phosphorylate TMP confirming that thiamine is their preferred substrate and that they add a diphosphate to it [PMID 17611796]. TPK1 and TPK2 show relatively similar mRNA expression patterns, with the highest level of expression in leaves. But, TPK1 is expressed at a notably higher level than TPK2 in the roots [PMID 17611796].
   enzyme: thiamin pyrophosphokinase, encoded by TPK2 (AT2G44750); located in cytosol. Note: TPK2 is a cytosolic protein capable converting thiamine to TPP, the active form of vitamin B1 [PMID 17611796]. A close homolog, TPK1 (see thiamine pyrophosphokinase 1), performs a redundant function in Arabidopsis. Knocking out either one of these enzymes individually does not affect plant growth and development. But, plants that lack both TPK1 and TPK2 are thiamin auxotrophs that have a seedling lethal phenotype on unsupplemented media [PMID 17611796]. TPK1 and TPK2 are both active in the pH range of 6-8, with optimal activity at pH 7. TPK1 (45 ° C) has a higher optimal temperature than TPK2 (37 ° C), and TPK1 can also withstand higher temperatures than TPK2, which completely loses activity by 50 ° C. TPK1 (Km = 0.96 μm) has a slightly higher affinity for free thiamine than TPK2 (Km = 1.28 μm), but a slightly lower Vmax (8.4 vs. 9.6 pmol/sec). Neither enzyme has thiamine kinase activity, since they do not form thiamine phosphate in the presence of thiamine. They also do not phosphorylate TMP confirming that thiamine is their preferred substrate and that they add a diphosphate to it [PMID 17611796]. TPK1 and TPK2 show relatively similar mRNA expression patterns, with the highest level of expression in leaves. But, TPK1 is expressed at a notably higher level than TPK2 in the roots [PMID 17611796].
   enzyme: thiamine diphosphokinase, encoded by AT5G19470, AT5G19460

Genes (10): THIC, TH1, PDE327, AT1G21065, emb1688, AT4G29530, TPK1, TPK2, NUDT24, NUDT20

This is the pathway superpathway of thiamine pyrophosphate biosynthesis III (eukaryotes)

Identifier: THISYNARA-PWY
Pathway class: Thiamine Biosynthesis
Sub-pathways: thiazole component of thiamine pyrophosphate biosynthesis III; thiamine pyrophosphate biosynthesis IV (eukaryotes); 4-amino-2-methyl-5-diphosphomethylpyrimidine biosynthesis I
